Complex: Ubiquitin E3 ligase (CHEK1, CUL4A)
Species: Homo sapiens
Database: CORUM
Description: Ubiquitin E3 ligases covalently attach ubiquitin to a lysine residue on a target protein. Polyubiquitination marks proteins for degradation by the proteasome. The Chk1 kinase is a major effector of S phase checkpoint signaling during the cellular response to genotoxic stress. Replicative stress induces the polyubiquitination and degradation of Chk1 in human cells.
Functions: nucleus; ubiquitin-dependent protein catabolic process; DNA damage response; protein ubiquitination; proteasome-mediated ubiquitin-dependent protein catabolic process
Purification: coimmunoprecipitation
Reference: PMID 16137618

Subunits (2):
- CUL4A (cullin 4A): Cullin-4A
- CHEK1 (checkpoint kinase 1): Serine/threonine-protein kinase Chk1
